Data on one enzyme class from the literature (BRENDA)

Natural substrates and products:
- polyneuridine aldehyde + H2O -> 16-epivellosimine + CO2 + methanol; Rauvolfia serpentina Benth. ex Kurz [Dogru 2000]
- polyneuridine aldehyde + H2O -> 16-epivellosimine + CO2 + methanol (central enzyme of indole alkaloid biosynthesis); Rauvolfia serpentina Benth. ex Kurz [Mattern-Dogru 2002]
- polyneuridine aldehyde + H2O -> 16-epivellosimine + CO2 + methanol (key enzyme in the biosynthesis of sarpagine/ajmaline type alkaloids); Rauvolfia serpentina Benth. ex Kurz [Pfitzner 1983a, Pfitzner 1983b]

Substrates and products:
- akuammidine aldehyde + H2O -> vellosiminol + CO2 + methanol; Rauvolfia serpentina Benth. ex Kurz [Pfitzner 1983a]
- polyneuridine aldehyde + H2O -> 16-epivellosimine + CO2 + methanol; Rauvolfia serpentina Benth. ex Kurz, Rauvolfia serpentina [Mattern-Dogru 2002, Pfitzner 1983a, Yang 2009]
- polyneuridine aldehyde + H2O -> 16-epivellosimine + CO2 + methanol (intermediate is polyneuridine aldehyde acid; product: 16-epivellosimine reacts to vellosimine); Rauvolfia serpentina Benth. ex Kurz [Dogru 2000]
- polyneuridine aldehyde + H2O -> 16-epivellosimine + CO2 + methanol (product: 16-epivellosimine reacts to vellosimine); Rauvolfia serpentina Benth. ex Kurz [Pfitzner 1983b]

Inhibitors (-):
- 2,2'-dithiodipyridine; Rauvolfia serpentina Benth. ex Kurz [Pfitzner 1983a]
- 5,5'-dithio-bis-(2-nitrobenzoate); Rauvolfia serpentina Benth. ex Kurz [Pfitzner 1983a]
- diethyldicarbonate (100% inhibition at 0.8 mM); Rauvolfia serpentina Benth. ex Kurz [Mattern-Dogru 2002]
- HgCl2 (100% inhibition at 0.2 mM); Rauvolfia serpentina Benth. ex Kurz [Mattern-Dogru 2002]
- iodoacetamide (100% inhibition at 5 mM); Rauvolfia serpentina Benth. ex Kurz [Pfitzner 1983a]
- L-chloro-3-[4-tosyl-amido]-7-amido-2-heptanone (12% inhibition at 0.12 mM); Rauvolfia serpentina Benth. ex Kurz [Mattern-Dogru 2002]
- MgCl2 (50% inhibition at 0.25 mM); Rauvolfia serpentina Benth. ex Kurz [Pfitzner 1983a]
- MnCl2 (50% inhibition at 0.25 mM); Rauvolfia serpentina Benth. ex Kurz [Pfitzner 1983a]
- phenylmethanesulfonyl fluoride (20% inhibition at 1 mM); Rauvolfia serpentina Benth. ex Kurz [Mattern-Dogru 2002]
- ZnCl2 (50% inhibition at 0.25 mM); Rauvolfia serpentina Benth. ex Kurz [Pfitzner 1983a]

KM:
- 0.83 mM for polyneuridine aldehyde; Rauvolfia serpentina Benth. ex Kurz [Dogru 2000]
- 1.25 mM for polyneuridine aldehyde; Rauvolfia serpentina Benth. ex Kurz [Pfitzner 1983a]

Source tissue:
- cell culture; Rauvolfia serpentina [Yang 2009]

Variants:
- C132A (755% lower activity than wild-type); Rauvolfia serpentina Benth. ex Kurz [Mattern-Dogru 2002]
- C170A (80% lower activity than wild-type); Rauvolfia serpentina Benth. ex Kurz [Mattern-Dogru 2002]
- C213S/G152Q (35% lower activity than wild-type); Rauvolfia serpentina Benth. ex Kurz [Mattern-Dogru 2002]
- C257A (35% lower activity than wild-type); Rauvolfia serpentina Benth. ex Kurz [Mattern-Dogru 2002]
- H17A (97% lower activity than wild-type); Rauvolfia serpentina Benth. ex Kurz [Mattern-Dogru 2002]
- H244A (mutant shows extremely reduced hydrolase activity. Crystal structure of His244Ala in complex with the enzyme product: the indolic part in the molecule interacts with Met113, Phe125, Tyr128, and Lys187. This arrangement enables the alkaloid to be fixed by hydrophobic, sandwichlike interactions providing optimal structural accommodation for catalysis); Rauvolfia serpentina [Yang 2009]
- H86A (mutant shows extremely reduced hydrolase activity. Like Met245, His86 is far from the water molecules in the active center. It might therefore be of structural rather than of catalytic significance); Rauvolfia serpentina [Yang 2009]
- M245A (mutant shows extremely reduced hydrolase activity. Met245 is far from the water molecules in the active center and as the neighbor residue of the catalytic His244, it might therefore be of structural rather than of catalytic significance); Rauvolfia serpentina [Yang 2009]

Subunits:
- homodimer (2 * 30000, SDS-PAGE); Rauvolfia serpentina Benth. ex Kurz [Mattern-Dogru 2002, Dogru 2000]

Molecular weight:
- 30000 Da (2 * 30000, SDS-PAGE); Rauvolfia serpentina Benth. ex Kurz [Mattern-Dogru 2002, Dogru 2000]
- 60000 Da (gel filtration); Rauvolfia serpentina Benth. ex Kurz [Mattern-Dogru 2002]

pH optimum:
- 6.5; Rauvolfia serpentina Benth. ex Kurz [Pfitzner 1983a]
- 8 (assay conditions); Rauvolfia serpentina Benth. ex Kurz [Mattern-Dogru 2002]

pH range:
- 4-8.5; Rauvolfia serpentina Benth. ex Kurz [Pfitzner 1983a]

Temperature optimum:
- 30 °C (assay conditions); Rauvolfia serpentina Benth. ex Kurz [Mattern-Dogru 2002]

Storage:
- 0°C, 5 months, 0.2 M 2-mercaptoethanol, 100% activity; Rauvolfia serpentina Benth. ex Kurz [Pfitzner 1983a]

Crystal structure:
- the core domain of PNAE consists of six beta sheets flanked by five alpha helices and the cap domain. The opening of the reaction channel is located in the cap, a region which in contrast to the canonical core of the alpha/beta hydrolases, is structurally highly flexible; Rauvolfia serpentina [Yang 2009]

Cloning:
- expressed in Escherichia coli M15; Rauvolfia serpentina Benth. ex Kurz [Mattern-Dogru 2002]
- fused with a C-terminal His-tag; Rauvolfia serpentina Benth. ex Kurz [Dogru 2000]
- overexpressed in Escherichia coli; Rauvolfia serpentina [Yang 2009]

Enzyme: EC 3.1.1.78: polyneuridine-aldehyde esterase.
KEGG pathways: Biosynthesis of secondary metabolites; Indole alkaloid biosynthesis
MetaCyc pathways: ajmaline and sarpagine biosynthesis
Protein:
- Rauvolfia serpentina Benth. ex Kurz [Dogru 2000, Pfitzner 1983a, Pfitzner 1983b]
- Ser87, Asp216 and His244 form a catalytic triad of polyneuridine aldehyde esterase; Rauvolfia serpentina Benth. ex Kurz [Mattern-Dogru 2002]
- PNAE (Q9SE93); Rauvolfia serpentina [Yang 2009]
Names used:
- PNAE; Rauvolfia serpentina [Yang 2009]

References:
[Mattern-Dogru 2002] Mattern-Dogru, E.; Ma, X.; Hartmann, J.; Decker, H.; Stockigt, J. Potential active-site residues in polyneuridine aldehyde esterase, a central enzyme of indole alkaloid biosynthesis, by modelling and site-directed mutagenesis (2002), Eur. J. Biochem., 269, 2889-2896.
[Dogru 2000] Dogru, E.; Warzecha, H.; Seibel, F.; Haebel, S.; Lottspeich, F.; Stockigt, J. The gene encoding polyneuridine aldehyde esterase of monoterpenoid indole alkaloid biosynthesis in plants is an ortholog of the a/b hydrolase super family (2000), Eur. J. Biochem., 267, 1397-1406.
[Pfitzner 1983a] Pfitzner, A.; Stoeckigt, J. Characterization of polyneuridine aldehyde esterase, a key enzyme in the biosynthesis of sarpagine/ajmaline-type alkaloids (1983), Planta Med., 48, 221-227.
[Pfitzner 1983b] Pfitzner, A.; Stoeckigt, J. Polyneuridine aldehyde esterase: an unusually specific enzyme involved in the biosynthesis of sarpagine-type alkaloids (1983), J. Chem. Soc. Chem. Commun., 1983, 459-460.
[Yang 2009] Yang, L.; Hill, M.; Wang, M.; Panjikar, S.; Stoeckigt, J. Structural basis and enzymatic mechanism of the biosynthesis of C9- from C10-monoterpenoid indole alkaloids (2009), Angew. Chem. Int. Ed. Engl., 48, 5211-5213.